Possible Homo sapiens genes, matched automatically to the figure's text: CAV1, CAV2, TGFBR2
Possible Mus musculus genes, matched automatically to the figure's text: Cav1, Cav2, Tgfbr2, te

Caption: circRNA-Mediated ceRNA and Mechanical Signal Transduction in PF. (a) pro-fibrotic circRNA-ANKRD42 and ELP2 enhance FMT and ECM deposition via YAP/TAZ signaling; (b) anti-fibrotic circRNA-TADA2A inhibits FMT through miRNA-526b/Cav1 and miRNA-203/Cav2 axes; (c) circRNA-0004214 alleviates EMT by inhibiting the JAK-STAT pathway in BeSO4-induced fibrosis; (d) circRNA-CDR1as accelerates EMT by sponging miRNA-7 to release TGFBR2
Paper: The role of epigenetics in pulmonary fibrosis: recent advances in mechanistic insights and therapeutic implications. Jingru Huang, et al. Front Mol Biosci. 2025;12(NA). PMC12310491, F6
Pathway figure: circRNA-Mediated ceRNA and Mechanical Signal Transduction in PF
